Protein: App (amyloid beta precursor protein)
Organism: Rattus norvegicus
Source: PhosphoSitePlus regulatory sites
Protein type: Apoptosis; Cell surface; Membrane protein, integral; Receptor, misc.; Transcription factor
UniProt: P08592

Modified sites with a known effect (1):
- T743 phosphorylation: VEVDAAVtPEERHLS | domain APP_amyloid | function: protein degradation | note: T743 phosphorylation directly impacts on APP cleavage | PMID 14557249
